Aberrant activation of the Wnt/Beta-catenin signaling pathway in hepatocellular carcinoma
Hepatocellular carcinoma: Mechanisms of progression and immunotherapy. Yu Jiang, et al. World J Gastroenterol. 2019 Jul 7;25(25):3151-3167. PMC6626719, F3

Aberrant activation of the Wnt/β-catenin signaling pathway in hepatocellular carcinoma. A: Wnt signaling is inactive in the absence of Wnt ligands (OFF); B: Wnt signaling can be activated by various molecules in HCC (ON). HBV and HCV can active Wnt/β-catenin signaling by activating TCF or inhibiting GSK3β; HBx can silence SFRPs to activate Wnt signaling; LncTCF7 triggers Wnt7a and TCF7 expression to activate Wnt signaling. Lines ending with arrows or bars indicate activating or inhibitory effects, respectively. HIF1α: Hypoxia-inducible factor 1α; LEF: Lymphoid enhancer-binding factor; LRP: Low-density lipoprotein receptor-related protein; TCF: T cell factor; FZD: Frizzled; E-cad: E-cadherin; SFRPs: Secreted frizzled-related proteins; CTGF: Connective tissue growth factor; WISP2: Wnt1 inducible signaling pathway protein 2.

Possible Homo sapiens genes, matched automatically to the figure's text: LRP6, LRP5, CTNNB1, APC, GSK3B, CCND1, CAD
